Reaction: spermine [side 1] = spermine [side 2]
Mass and charge balanced. Transport between compartments.
Compounds:
- spermine (MNXM408; chebi:45725), C10H30N4, charge 4, SMILES [NH3+]CCC[NH2+]CCCC[NH2+]CCC[NH3+]

The same reaction in each source database:
- BiGG: Spermine C10H30N4 [model boundary] = Spermine C10H30N4 [cytosol]
- BiGG: Spermine C10H30N4 [model boundary] = Spermine C10H30N4 [extracellular]
- BiGG: Spermine C10H30N4 [cytosol] = Spermine C10H30N4 [extracellular]
- SABIO-RK: Spermine [inside] <=> Spermine [outside]
- ModelSEED: Spermine [outside] = Spermine [inside]
- ModelSEED: Spermine [inside] = Spermine [outside]
- VMH: spermine(4+) [cytosol] => spermine(4+) [peroxisome]
- VMH: spermine(4+) [extracellular] => spermine(4+) [cytosol]

Names: Demand for Spermine, Cytosolic; Spermine exchange; Absorption for spermine across the basolateral side; Transport of spermine, extracellular; Transport of spermine; U225; spermine irreversible uniport; TR_met1124_c_x

Source identifiers: BiGG DM_sprm_c, BiGG EX_sprm_e, BiGG SPRMti, SABIO-RK 13768, ModelSEED rxn09659, ModelSEED rxn32971, VMH HMR_6928, VMH SPRMTDe
MetaNetX MNXR104502
